Organism: not recorded

## Reactions catalysed
α-Linolenic acid => Stearidonic acid
Linoleic acid => γ-Linolenic acid
Tetracosapentaenoic acid (24:5n-3) => Tetracosahexaenoic acid
Tetracosatetraenoic acid (24:4n-6) => Tetracosapentaenoic acid (24:5n-6)

Enzyme or complex: Fatty acid desaturase 2 (LP10562p, CG3566-RB, UniProt D2NUJ7)